Automatic matches of the figure's words to Homo sapiens gene names (unchecked): PCYT2, PEMT, PC, PSD
Automatic matches of the figure's words to Mus musculus gene names (unchecked): Pcyt2, Pemt, pc, Psd, Ps

Caption: Pathways for the synthesis of phospholipids and their interconnection. The two branches of the Kennedy pathway are represented in grey. The key metabolites and enzymes catalysing the respective reactions are indicated. Abbreviations are as indicated in the main text.
Paper: Formation and Regulation of Mitochondrial Membranes. Laila Cigana Schenkel, et al. Int J Cell Biol. 2014;2014:709828. PMC3918842, F2
Pathway figure: Pathways for the synthesis of phospholipids and their interconnection
